1-importe/exporte NH4 in Piscirickettsia salmonis
Subsystem of Fuentealb2016 - Genome-scale metabolic reconstruction (iPF215) of Piscirickettsia salmonis LF-89 (BioModels MODEL1610250000), a genome-scale metabolic model of Piscirickettsia salmonis. It holds 1 reaction.

- NH3 (cpd00013_c0_c) → NH3 in the cytoplasm. transpote amonio, no gene assigned.